Organism: Homo sapiens
Specific function: Mitochondrial transporter that imports/exports pyrimidine nucleotides into and from mitochondria. Transports preferentially cytosine and uracil (deoxy)nucleoside mono-, di-, and triphosphates by uniport and antiport mechanism. Also transports guanine but not adenine (deoxy)nucleotides. Is inhibited strongly by pyridoxal 5'-phosphate, 4,7-diphenyl-1,10-phenanthroline, tannic acid, and mercurials (mercury dichloride, Mersalyl acid, p-hydroxymercuribenzoate). Participates in mitochondrial genome maintenance, regulation of mitochondrial membrane potential and mitochondrial respiration.
Domains: Mito_carr (PF00153)

Associated metabolites:
4,7-Diphenyl-1,10-phenanthroline; Tannic acid

Gene Ontology:
Biological process: pyrimidine nucleotide import into mitochondrion; pyrimidine nucleotide transport; mitochondrial genome maintenance; regulation of mitochondrial membrane potential; mitochondrion organization
Cellular component: integral to membrane; mitochondrion; mitochondrial inner membrane
Molecular function: pyrimidine nucleotide transmembrane transporter activity

References:
PMID 14702039, PMID 15489334, PMID 11230166, PMID 16641997, PMID 25320081, PMID 17210862

Protein: Solute carrier family 25 member 36 (gene SLC25A36, UniProt Q96CQ1, HMDBP12336)